Pathway: NAD(+) biosynthesis
Organism: Salinispora tropica (strain ATCC BAA-916 / DSM 44818 / JCM 13857 / NBRC 105044 / CNB-440)

Class: Cofactor biosynthesis

Sub-pathway: deamido-NAD(+) from nicotinate D-ribonucleotide
Step 1 of 1: Probable nicotinate-nucleotide adenylyltransferase, gene nadD (Strop_3474), UniProt A4XAF6, EC 2.7.7.18
  nicotinate beta-D-ribonucleotide + ATP + H(+) = deamido-NAD(+) + diphosphate [RHEA:22860]
  Function: Catalyzes the reversible adenylation of nicotinate mononucleotide (NaMN) to nicotinic acid adenine dinucleotide (NaAD).
  Evidence for the pathway: by sequence model

Sub-pathway: quinolinate from L-kynurenine
Step 1 of 3: Kynurenine 3-monooxygenase, gene kmo (Strop_4419), UniProt A4XD40, EC 1.14.13.9
  L-kynurenine + NADPH + O2 + H(+) = 3-hydroxy-L-kynurenine + NADP(+) + H2O [RHEA:20545]
  Cofactors: FAD
  Function: Catalyzes the hydroxylation of L-kynurenine (L-Kyn) to form 3-hydroxy-L-kynurenine (L-3OHKyn). Required for synthesis of quinolinic acid.
  Evidence for the pathway: by sequence model
Step 2 of 3: Kynureninase, gene kynU (Strop_3530), UniProt A4XAL2, EC 3.7.1.3
  L-kynurenine + H2O = anthranilate + L-alanine + H(+) [RHEA:16813]
  3-hydroxy-L-kynurenine + H2O = 3-hydroxyanthranilate + L-alanine + H(+) [RHEA:25143]
  Cofactors: pyridoxal 5'-phosphate
  Evidence for the pathway: by sequence model
